Signalling family: Signaling by Tumor necrosis factor
Organism: Homo sapiens
Source: CellPhoneDB v5

Ligand -> receptor pairs (+ joins subunits):
1. TNFSF11 -> TNFRSF11B (ligand-receptor)
2. TNFSF11 -> TNFRSF11A (ligand-receptor)
3. TNFSF12 -> TNFRSF25 (ligand-receptor)
4. TNFSF12 -> TNFRSF12A (ligand-receptor)
5. TNFSF14 -> TNFRSF6B (ligand-receptor)
6. TNFSF14 -> LTBR (ligand-receptor)
7. TNFSF14 -> TNFRSF14 (ligand-receptor)
8. TNFSF13 -> TNFRSF13B (ligand-receptor)
9. TNFSF13 -> TNFRSF17 (ligand-receptor)
10. TNFSF15 -> TNFRSF6B (ligand-receptor)
11. TNFSF15 -> TNFRSF25 (ligand-receptor)
12. CD160 -> TNFRSF14 (adhesion-adhesion; PMID 21959263)
13. LTA -> TNFRSF1A (ligand-receptor)
14. LTA -> TNFRSF1B (ligand-receptor)
15. LTA -> TNFRSF14 (ligand-receptor)
16. TNF -> TNFRSF1A (ligand-receptor)
17. TNF -> TNFRSF1B (ligand-receptor)
18. TNFSF4 -> TNFRSF4 (ligand-receptor)
19. TNFSF8 -> TNFRSF8 (ligand-receptor)
20. TNFSF9 -> TNFRSF9 (ligand-receptor)
21. FASLG -> TNFRSF6B (ligand-receptor)
22. FASLG -> FAS (ligand-receptor)
23. TNFSF10 -> TNFRSF10A (ligand-receptor)
24. TNFSF10 -> TNFRSF11B (ligand-receptor)
25. TNFSF10 -> TNFRSF10B (ligand-receptor)
26. TNFSF10 -> TNFRSF10C (ligand-receptor)
27. TNFSF10 -> TNFRSF10D (ligand-receptor)
28. BTLA -> TNFRSF14 (ligand-receptor; PMID 31204070)
29. TNFSF18 -> TNFRSF18 (ligand-receptor)
30. TNFSF13B -> TNFRSF13B (ligand-receptor)
31. TNFSF13B -> TNFRSF17 (ligand-receptor)
32. TNFSF13B -> TNFRSF13C (ligand-receptor)

Ligand-side genes: BTLA (B- and T-lymphocyte attenuator); CD160 (CD160 antigen); FASLG (Tumor necrosis factor ligand superfamily member 6); LTA (Lymphotoxin-alpha); TNF (Tumor necrosis factor); TNFSF10 (Tumor necrosis factor ligand superfamily member 10); TNFSF11 (Tumor necrosis factor ligand superfamily member 11); TNFSF12 (Tumor necrosis factor ligand superfamily member 12); TNFSF13 (Tumor necrosis factor ligand superfamily member 13); TNFSF13B (Tumor necrosis factor ligand superfamily member 13B); TNFSF14 (Tumor necrosis factor ligand superfamily member 14); TNFSF15 (Tumor necrosis factor ligand superfamily member 15); TNFSF18 (Tumor necrosis factor ligand superfamily member 18); TNFSF4 (Tumor necrosis factor ligand superfamily member 4); TNFSF8 (Tumor necrosis factor ligand superfamily member 8); TNFSF9 (Tumor necrosis factor ligand superfamily member 9)
Receptor genes: FAS (Tumor necrosis factor receptor superfamily member 6); LTBR (Tumor necrosis factor receptor superfamily member 3); TNFRSF10A (Tumor necrosis factor receptor superfamily member 10A); TNFRSF10B (Tumor necrosis factor receptor superfamily member 10B); TNFRSF10C (Tumor necrosis factor receptor superfamily member 10C); TNFRSF10D (Tumor necrosis factor receptor superfamily member 10D); TNFRSF11A (Tumor necrosis factor receptor superfamily member 11A); TNFRSF11B (Tumor necrosis factor receptor superfamily member 11B); TNFRSF12A (Tumor necrosis factor receptor superfamily member 12A); TNFRSF13B (Tumor necrosis factor receptor superfamily member 13B); TNFRSF13C (Tumor necrosis factor receptor superfamily member 13C); TNFRSF14 (Tumor necrosis factor receptor superfamily member 14); TNFRSF17 (Tumor necrosis factor receptor superfamily member 17); TNFRSF18 (Tumor necrosis factor receptor superfamily member 18); TNFRSF1A (Tumor necrosis factor receptor superfamily member 1A); TNFRSF1B (Tumor necrosis factor receptor superfamily member 1B); TNFRSF25 (Tumor necrosis factor receptor superfamily member 25); TNFRSF4 (Tumor necrosis factor receptor superfamily member 4); TNFRSF6B (Tumor necrosis factor receptor superfamily member 6B); TNFRSF8 (Tumor necrosis factor receptor superfamily member 8); TNFRSF9 (Tumor necrosis factor receptor superfamily member 9)